Curated chemical-gene interactions, Comparative Toxicogenomics Database
Organism: Mus musculus

Interactions in context:
- Dimercaprol inhibits the reaction [the compound inhibits the reaction [INS1 protein results in increased transport of Deoxyglucose]] (PMID 2202293)
- the compound inhibits the reaction [INS1 protein results in increased transport of Deoxyglucose] (PMID 2202293)

Compound: p-aminophenylarsine oxide (MeSH C530734)
